Category: Hepatocellular carcinoma tissues
Organism: Homo sapiens
Source: UniProt tissue, tissue

Members (3):
1. CREB3L3, PIM2, RBP5